phenylalanine degradation
Organism: Saccharomyces cerevisiae S288C
Type: Gene Ontology causal activity model
Gene products: ADH1, ADH2, ADH3, ADH4, ADH5, ARO10, ARO8, ARO9, HIS5, PDC1, PDC5, PDC6, SFA1

Activities in causal order:
1. aromatic-amino-acid:2-oxoglutarate transaminase activity, enabled by ARO9 [GO_REF:0000123]
   pyruvate + L-phenylalanine zwitterion => keto-phenylpyruvate + L-alanine zwitterion [GO_REF:0000123]
   occurs in: cytosol [GO_REF:0000123]
   part of: L-phenylalanine catabolic process [GO_REF:0000123]
   provides input for step 7 (ARO10 phenylpyruvate decarboxylase activity) [GO_REF:0000123]; step 6 (PDC1 phenylpyruvate decarboxylase activity) [GO_REF:0000123]; step 5 (PDC5 phenylpyruvate decarboxylase activity) [GO_REF:0000123]; step 4 (PDC6 phenylpyruvate decarboxylase activity)

2. aromatic-amino-acid:2-oxoglutarate transaminase activity, enabled by ARO8 [GO_REF:0000123]
   2-oxoglutarate(2-) + L-phenylalanine zwitterion => keto-phenylpyruvate + L-glutamate(1-) [GO_REF:0000123]
   occurs in: cytosol [GO_REF:0000123]
   part of: L-phenylalanine catabolic process [GO_REF:0000123]
   provides input for step 7 (ARO10 phenylpyruvate decarboxylase activity) [GO_REF:0000123]; step 6 (PDC1 phenylpyruvate decarboxylase activity) [GO_REF:0000123]; step 5 (PDC5 phenylpyruvate decarboxylase activity) [GO_REF:0000123]; step 4 (PDC6 phenylpyruvate decarboxylase activity) [GO_REF:0000123]

3. aromatic-amino-acid:2-oxoglutarate transaminase activity, enabled by HIS5 [GO_REF:0000123]
   2-oxoglutarate(2-) + L-phenylalanine zwitterion => keto-phenylpyruvate + L-glutamate(1-) [GO_REF:0000123]
   occurs in: cytosol [GO_REF:0000123]
   part of: L-phenylalanine catabolic process [GO_REF:0000123]
   provides input for step 7 (ARO10 phenylpyruvate decarboxylase activity) [GO_REF:0000123]; step 6 (PDC1 phenylpyruvate decarboxylase activity) [GO_REF:0000123]; step 5 (PDC5 phenylpyruvate decarboxylase activity) [GO_REF:0000123]; step 4 (PDC6 phenylpyruvate decarboxylase activity) [GO_REF:0000123]

4. phenylpyruvate decarboxylase activity, enabled by PDC6 [GO_REF:0000123]
   keto-phenylpyruvate + hydron => phenylacetaldehyde + carbon dioxide [GO_REF:0000123]
   occurs in: cytosol [GO_REF:0000123]
   part of: L-phenylalanine catabolic process [GO_REF:0000123]
   provides input for step 13 (ADH1 alcohol dehydrogenase (NAD+) activity) [GO_REF:0000123]; step 12 (ADH2 alcohol dehydrogenase (NAD+) activity) [GO_REF:0000123]; step 11 (ADH3 alcohol dehydrogenase (NAD+) activity) [GO_REF:0000123]; step 10 (ADH4 alcohol dehydrogenase (NAD+) activity) [GO_REF:0000123]; step 9 (SFA1 alcohol dehydrogenase (NAD+) activity) [GO_REF:0000123]; step 8 (ADH5 alcohol dehydrogenase (NAD+) activity) [GO_REF:0000123]

5. phenylpyruvate decarboxylase activity, enabled by PDC5 [GO_REF:0000123]
   keto-phenylpyruvate + hydron => phenylacetaldehyde + carbon dioxide [GO_REF:0000123]
   occurs in: cytosol [GO_REF:0000123]
   part of: L-phenylalanine catabolic process [GO_REF:0000123]
   provides input for step 13 (ADH1 alcohol dehydrogenase (NAD+) activity) [GO_REF:0000123]; step 12 (ADH2 alcohol dehydrogenase (NAD+) activity) [GO_REF:0000123]; step 11 (ADH3 alcohol dehydrogenase (NAD+) activity) [GO_REF:0000123]; step 10 (ADH4 alcohol dehydrogenase (NAD+) activity) [GO_REF:0000123]; step 9 (SFA1 alcohol dehydrogenase (NAD+) activity) [GO_REF:0000123]; step 8 (ADH5 alcohol dehydrogenase (NAD+) activity) [GO_REF:0000123]

6. phenylpyruvate decarboxylase activity, enabled by PDC1 [GO_REF:0000123]
   keto-phenylpyruvate + hydron => phenylacetaldehyde + carbon dioxide [GO_REF:0000123]
   occurs in: cytosol [GO_REF:0000123]
   part of: L-phenylalanine catabolic process [GO_REF:0000123]
   provides input for step 13 (ADH1 alcohol dehydrogenase (NAD+) activity) [GO_REF:0000123]; step 12 (ADH2 alcohol dehydrogenase (NAD+) activity) [GO_REF:0000123]; step 11 (ADH3 alcohol dehydrogenase (NAD+) activity) [GO_REF:0000123]; step 10 (ADH4 alcohol dehydrogenase (NAD+) activity) [GO_REF:0000123]; step 9 (SFA1 alcohol dehydrogenase (NAD+) activity) [GO_REF:0000123]; step 8 (ADH5 alcohol dehydrogenase (NAD+) activity) [GO_REF:0000123]

7. phenylpyruvate decarboxylase activity, enabled by ARO10 [GO_REF:0000123]
   hydron + keto-phenylpyruvate => phenylacetaldehyde + carbon dioxide [GO_REF:0000123]
   occurs in: cytosol [GO_REF:0000123]
   part of: L-phenylalanine catabolic process [GO_REF:0000123]
   provides input for step 13 (ADH1 alcohol dehydrogenase (NAD+) activity) [GO_REF:0000123]; step 12 (ADH2 alcohol dehydrogenase (NAD+) activity) [GO_REF:0000123]; step 11 (ADH3 alcohol dehydrogenase (NAD+) activity) [GO_REF:0000123]; step 10 (ADH4 alcohol dehydrogenase (NAD+) activity) [GO_REF:0000123]; step 9 (SFA1 alcohol dehydrogenase (NAD+) activity) [GO_REF:0000123]; step 8 (ADH5 alcohol dehydrogenase (NAD+) activity) [GO_REF:0000123]

8. alcohol dehydrogenase (NAD+) activity, enabled by ADH5 [GO_REF:0000123]
   phenylacetaldehyde + NADH(2-) => NAD(1-) + 2-phenylethanol [GO_REF:0000123]
   occurs in: cytosol [GO_REF:0000123]
   part of: L-phenylalanine catabolic process [GO_REF:0000123]

9. alcohol dehydrogenase (NAD+) activity, enabled by SFA1 [GO_REF:0000123]
   phenylacetaldehyde + NADH(2-) => NAD(1-) + 2-phenylethanol [GO_REF:0000123]
   occurs in: cytosol [GO_REF:0000123]
   part of: L-phenylalanine catabolic process [GO_REF:0000123]

10. alcohol dehydrogenase (NAD+) activity, enabled by ADH4 [GO_REF:0000123]
   phenylacetaldehyde + NADH(2-) => NAD(1-) + 2-phenylethanol [GO_REF:0000123]
   occurs in: cytosol [GO_REF:0000123]
   part of: L-phenylalanine catabolic process [GO_REF:0000123]

11. alcohol dehydrogenase (NAD+) activity, enabled by ADH3 [GO_REF:0000123]
   phenylacetaldehyde + NADH(2-) => NAD(1-) + 2-phenylethanol [GO_REF:0000123]
   occurs in: cytosol [GO_REF:0000123]
   part of: L-phenylalanine catabolic process [GO_REF:0000123]

12. alcohol dehydrogenase (NAD+) activity, enabled by ADH2 [GO_REF:0000123]
   phenylacetaldehyde + NADH(2-) => NAD(1-) + 2-phenylethanol [GO_REF:0000123]
   occurs in: cytosol [GO_REF:0000123]
   part of: L-phenylalanine catabolic process [GO_REF:0000123]

13. alcohol dehydrogenase (NAD+) activity, enabled by ADH1 [GO_REF:0000123]
   phenylacetaldehyde + NADH(2-) => 2-phenylethanol + NAD(1-) [GO_REF:0000123]
   occurs in: cytosol [GO_REF:0000123]
   part of: L-phenylalanine catabolic process [GO_REF:0000123]